Pathway figure: Graphic illustration shows the structure of PLGA@BP-R848 NPs and its application in cancer immunotherapy
Paper: Black phosphorus-based nanoparticles induce liver cancer cell mitochondrial apoptosis and immune cell tumor infiltration for enhancing dendritic cell therapy. Ke Liao, et al. Heliyon. 2024 Mar 15;10(5). PMC10923724, F1
Text mining of the figure suggests these Homo sapiens genes: NOC2L, PIK3CA, PIK3CB, PIK3CD, PIK3CG, PIK3R3, PIK3R4, PIK3R5, PIK3R6, PIK3R1, PIK3R2, BAX, AKT1, AKT2, AKT3, FUS, MTOR, GNPTAB

Caption: Graphic illustration shows the structure of PLGA@BP-R848 NPs and its application in cancer immunotherapy. PLGA@BP-R848 NPs constructed by PLGA, BP, and R848, are introduced into tumor tissues and exposed to 808 nm NIR laser irradiation. Upon generating photothermal effects, these PLGA@BP-R848 NPs initiate the mitochondrial apoptotic signaling pathway (Blc-2-Bax-Cytochrome c-caspase-3), thereby hindering the PI3K-AKT-mTOR signaling pathway responsible for cell growth regulation. The ICD induced by PLGA@BP-R848 NPs stimulates the maturation of dendritic cells (DCs), activates T cells, and promotes the formation of tertiary lymphoid structures (TLS). Furthermore, the combination of DCs primed with mGPC3pp enhances the efficacy of cancer immunotherapy
